DIM1 (SGD:S000006187)
GO-CAM causal activity model. Organism: Saccharomyces cerevisiae S288C.

Annotated activities:
- DIM1 acts in maturation of SSU-rRNA from tricistronic rRNA transcript (SSU-rRNA, 5.8S rRNA, LSU-rRNA) [mutant phenotype: PMID 8064863]
- DIM1 acts in rRNA modification [mutant phenotype: PMID 8064863]
- DIM1 has rRNA (adenine-N6,N6-)-dimethyltransferase activity [sequence similarity: PMID 8064863]
Other statements:
- DIM1 (part of 90S preribosome) [high throughput direct assay: PMID 12150911]